A drug

Properties:
* Component: Cinnamon bark, Cnidium rhizome, Nuphar rhizome, Quercus cortex, Glycyrrhiza, Rhubarb, Clove

Efficacy:
* Analgesic, Anti-inflammatory

This drug is Jidabokuippo.
KEGG drug D07009

Classification:
* Therapeutic category of drugs in Japan > 5  Crude drugs and Chinese medicine formulations > 52  Traditional Chinese medicines > 520  Traditional Chinese medicines > 5200  Traditional Chinese medicines
* Risk category of Japanese OTC drugs > Second-class OTC drugs > TCM formulas > Jidabokuippo
* Traditional Chinese Medicine in Japan > Formulas > Formulas for blood > Formulas for removing blood stasis

Comment:
* Therapeutic category: 5200
* Product: D07009<JP>

Cross-references:
* PubChem: 51091351
